Organism: Homo sapiens
Source: Phosphatome, subfamily

Members (3):
1. PPP1CA, PPP1CB, PPP1CC

Category: PPP1C